# References for The Sensor Histidine Kinase (SHK) Family (TC 9.B.33)

Mansour, N.M., M. Sawhney, D.G. Tamang, C. Vogl, and M.H. Saier, Jr. (2007). The bile/arsenite/riboflavin transporter (BART) superfamily. FEBS J. 274: 612-629.